2-Methyl-6-solanyl-1,4-benzoquinol (cpd17691) in ModelSEED biochemistry

formula C52H80O2, charge 0; SMILES CC(C)=CCC/C(C)=C/CC/C(C)=C/CC/C(C)=C/CC/C(C)=C/CC/C(C)=C/CC/C(C)=C/CC/C(C)=C/CC/C(C)=C/Cc1cc(O)cc(C)c1O; InChIKey SWKACZQJGXABCN-JSGWLJPKSA-N

Synonyms: 2-Methyl-6-all-trans-nonaprenylbenzene-1,4-diol; 2-Methyl-6-nonaprenyl-benzene-1,4-diol; 2-Methyl-6-solanesylbenzene-1,4-diol; 2-methyl-6--all-trans-nonaprenyl-benzene-1,4-diol; 2-methyl-6-[(2E,6E,10E,14E,18E,22E,26E,30E)-3,7,11,15,19,23,27,31,35-nonamethylhexatriaconta-2,6,10,14,18,22,26,30,34-nonaen-1-yl]benzene-1,4-diol; 2-methyl-6-all-trans-nonaprenyl-1,4-benzoquinol; 2-methyl-6-all-trans-nonaprenylbenzene-1,4-diol; 2-methyl-6-solanesyl-1,4-benzoquinol

KEGG C17570; MetaCyc 2-METHYL-6-SOLANYL-14-BENZOQUINONE; ChEBI 75402

Formed in:
- H+ + Homogentisate + Solanesyl diphosphate => CO2 + PPi + 2-Methyl-6-solanyl-1,4-benzoquinol (rxn14085, EC 2.5.1.-, 2.5.1.117)
- S-Adenosyl-L-methionine + 2-(all-trans-nonaprenyl)benzene-1,4-diol <=> S-Adenosyl-homocysteine + H+ + 2-Methyl-6-solanyl-1,4-benzoquinol (rxn43747)
Consumed in:
- S-Adenosyl-L-methionine + 2-Methyl-6-solanyl-1,4-benzoquinol <=> S-Adenosyl-homocysteine + 3 H+ + Plastoquinone A (rxn15786, EC 2.1.1.-)
- H2O + 2-Methyl-6-solanyl-1,4-benzoquinol => 5 H+ + Nonaprenyl-4-hydroxybenzoate (rxn23267)
- S-Adenosyl-L-methionine + 2-Methyl-6-solanyl-1,4-benzoquinol <=> S-Adenosyl-homocysteine + H+ + Plastoquinol-9 (rxn23805, EC 2.1.1.-)
- CO2 + PPi + 2-Methyl-6-solanyl-1,4-benzoquinol => ADP + Homogentisate + Solanesyl diphosphate (rxn31734, EC 2.5.1.-)